Carbaryl
Danio rerio, Comparative Toxicogenomics Database, MeSH D012721

Carbaryl results in increased expression of mRNA:
- actc2, alas2, bag3, flnca, hbae3, hbbe1.1, hbbe1.3, hif1al, hspb8, myoz3a, pck1, tat, tcap, tnnt2c, xirp1 (PMID 34748799)

Carbaryl results in decreased expression of mRNA:
- acte1, bco1, bco1l, btg2, egr1, ier2a, igfbp1a, mybpc2b, npas4a, tppp3 (PMID 34748799)

Carbaryl results in decreased activity of protein:
- ache (PMID 29870745)

Interactions in context:
- SLCO1D1 protein binds to and results in increased transport of Carbaryl (PMID 25088042)
